NGFR (nerve growth factor receptor)
Signalling relations curated in SPIKE. Organism: Homo sapiens.

Interacts with: ATP6V0A4 [PMID 19225519]; SALL2 (IP) [PMID 19131967]; TRAF2 (IP) [PMID 16713569]; MAGED1 (IP) [PMID 16713569]; NGF (IP) [PMID 14985763, 15258592]